KARS1P2 (Homo sapiens): relations recorded in Comparative Toxicogenomics Database

KARS1P2 is affected by aflatoxin B1 [PMID 32234424]; benzo[a]pyrene [PMID 32234424].